Organism: Arabidopsis thaliana
Source: iPTMnet
Note: the organism is that of the substrates

Substrates (phosphorylation sites) (1):
- WOL (CHASE domain containing histidine kinase protein): H482 (UniProt); PMID 16753566

Enzyme: AHK4
